Type: peptide

Targets:
CCR1 [CCR1] (agonist, full agonist; pKd 8.2; human; PMID 9336350)
CCR3 [CCR3] (agonist; human)
CCR5 [CCR5] (agonist; human)

Ligand: [125I]CCL5 (human)